A lipid-related gene of Drosophila melanogaster (LIPID MAPS Proteome Database).

GO function: low-density lipoprotein receptor activity (ISS); Wnt-activated receptor activity (IDA); Wnt-protein binding (IPI)
GO process: canonical Wnt signaling pathway (IMP); compound eye morphogenesis (IMP); long-term memory (IMP); nervous system development (IMP); protein targeting to lysosome (IMP); receptor-mediated endocytosis (ISS); regulation of compound eye pigmentation (IMP); Wnt signaling pathway (IMP); Wnt signaling pathway involved in dorsal/ventral axis specification (IBA)
GO component: integral component of membrane (IEA); plasma membrane (IDA)
Domains: Epidermal growth factor-like domain; LDLR class B repeat; Low density lipoprotein receptor-related protein, 5/6; Low-density lipoprotein (LDL) receptor class A repeat; Low-density lipoprotein (LDL) receptor class A, conserved site; Six-bladed beta-propeller, TolB-like

The entry described above is arr, arrow (Drosophila melanogaster).